S15 regulon
Roseobacter sp. MED193, RegPrecise 3

Biological process: Ribosome biogenesis
Regulator family: RF00114
Regulog: S15 - Rhodobacterales
Regulator type: RNA regulatory element
Size: 1 genes in 1 operons
Method: comparative genomics reconstruction; positions are relative to the first gene's start codon

Regulated operons:
- rpsO. Element: GCCTGCGCTGGACGA... at -60 (score 21.6). Genes: rpsO (MED193_13063): SSU ribosomal protein S15p (S13e).
